Caption: Schematic diagram shows projections of midbrain dopaminergic projections (ventral tegmental area or substantia nigra) to the frontal cortex and striatum and intracellular signaling pathway in a D1 receptor synapse. Midbrain dopaminergic neurons (red) project to both glutamatergic pyramidal neurons (purple) and GABAergic interneurons (gray) in prefrontal cortex. Some midbrain dopaminergic neurons project to medium spiny neurons in the striatum that express either D1 dopamine receptors (blue) or D2 dopamine receptors (green). Dopamine synthesis in dopaminergic neurons requires two key proteins, tyrosine hydroxylase (TH) and aromatic L-amino acid decarboxylase (AADC), which are target molecules for dopaminergic degenerating diseases (PD). D1DRs in post-synaptic neurons are coupled with G-proteins. Activation of D1DRs stimulates adenylate cyclase (AC) which results in increased cAMP levels. Increasing PKA activity with cAMP changes subsequently induces phosphorylation of DARPP-32.
Paper: New therapeutic strategies targeting D1-type dopamine receptors for neuropsychiatric disease. Young-Cho Kim, et al. Front Biol (Beijing). ;10(3):230-238. PMC5340264, F1
Pathway figure: Schematic diagram shows projections of midbrain dopaminergic projections (ventral tegmental area or substantia nigra) to the frontal cortex and striatum and intracellular signaling pathway in a D1 receptor synapse
